Isopentenyl diphosphate biosynthesis via DXP pathway in Polaromonas naphthalenivorans (strain CJ2)

Class: Isoprenoid biosynthesis

Sub-pathway: isopentenyl diphosphate from 1-deoxy-D-xylulose 5-phosphate
Step 3 of 6: 4-diphosphocytidyl-2-C-methyl-D-erythritol kinase, gene ispE (Pnap_0900), UniProt A1VKN9, EC 2.7.1.148
  4-CDP-2-C-methyl-D-erythritol + ATP = 4-CDP-2-C-methyl-D-erythritol 2-phosphate + ADP + H(+) [RHEA:18437]
  Evidence for the pathway: by sequence model
